LINC00844 (Homo sapiens): relations recorded in Comparative Toxicogenomics Database

LINC00844 is affected by 17beta-hydroxy-5alpha-androstan-3-one [PMID 29581250]; O-methyleugenol [PMID 32234424]; aflatoxin B1 [PMID 27153756]; benzo[a]pyrene [PMID 32234424]; cyclosporin A [PMID 27989131]; paracetamol [PMID 32222775]; perfluorononanoic acid [PMID 32588087]; perfluorooctane-1-sulfonic acid [PMID 27153767]; propofol [PMID 35238236]; valproic acid [PMID 29154799].